MNXR113994: 2-amino-4,5-dihydroxy-6-oxo-7-(phosphooxy)heptanoate L-aspartate-4-semialdehyde-lyase (glycerone-phosphate-forming)

Reaction: 2 H(+) + L-aspartate 4-semialdehyde + dihydroxyacetone phosphate = 2-Amino-4,5-dihydroxy-6-oxo-7-(phosphooxy)heptanoate
Mass and charge balanced.
Compounds:
- H(+) (MNXM1; mnx:PROTON), H, charge 1, SMILES [H+]
- L-aspartate 4-semialdehyde (MNXM361; chebi:537519), C4H7NO3, charge 0, SMILES [NH3+][C@@H](CC=O)C(=O)[O-]
- dihydroxyacetone phosphate (MNXM77; chebi:57642), C3H5O6P, charge -2, SMILES O=C(CO)COP(=O)([O-])[O-]
- 2-Amino-4,5-dihydroxy-6-oxo-7-(phosphooxy)heptanoate (MNXM4280; keggC:C20644), C7H14NO9P, charge 0, SMILES N[C@@H](CC(O)C(O)C(=O)COP(=O)(O)O)C(=O)O
EC numbers: 4.1.2; 4.1.2.56 (2-amino-4,5-dihydroxy-6-oxo-7-(phosphonooxy)heptanoate synthase)

The same reaction in each source database:
- KEGG R10673 (2-amino-4,5-dihydroxy-6-oxo-7-(phosphooxy)heptanoate L-aspartate-4-semialdehyde-lyase (glycerone-phosphate-forming)): 2-Amino-4,5-dihydroxy-6-oxo-7-(phosphooxy)heptanoate <=> Glycerone phosphate + L-Aspartate 4-semialdehyde
- MetaCyc RXN-13865: 2-amino-4,5-dihydroxy-6-oxo-7-(phosphooxy)heptanoate <=> L-aspartate 4-semialdehyde + glycerone phosphate
- Rhea 26313: 2-amino-4,5-dihydroxy-6-oxo-7-(phosphooxy)heptanoate = L-aspartate 4-semialdehyde + dihydroxyacetone phosphate
- SABIO-RK 12673: Glycerone phosphate + L-Aspartate 4-semialdehyde = 2-Amino-4,5-dihydroxy-6-one-heptanoate-7-phosphate
- ModelSEED rxn40416 (2-amino-4,5-dihydroxy-6-oxo-7-(phosphonooxy)heptanoate L-aspartate-4-semialdehyde-lyase (glycerone-phosphate-forming)): 2-Amino-4,5-dihydroxy-6-oxo-7-(phosphonooxy)heptanoate = Glycerone-phosphate + L-Aspartate4-semialdehyde
- ModelSEED rxn47115: 2-amino-4,5-dihydroxy-6-one-heptanoate 7-phosphate = Glycerone-phosphate + L-Aspartate4-semialdehyde
